Organism: Homo sapiens (Human)

Member: Aldo-keto reductase family 1 member B10, gene AKR1B10, UniProt O60218, EC 1.1.1.300, 1.1.1.54
  all-trans-retinal + NADPH + H(+) => all-trans-retinol + NADP(+) [RHEA:25033] PMID:12732097, PMID:18087047
  9-cis-retinal + NADPH + H(+) => 9-cis-retinol + NADP(+) [RHEA:54916] PMID:12732097, PMID:18087047
  13-cis-retinal + NADPH + H(+) => 13-cis-retinol + NADP(+) [RHEA:54920] PMID:12732097
  acrolein + NADPH + H(+) => allyl alcohol + NADP(+) [RHEA:12168] PMID:19563777
  (E)-4-hydroxynon-2-enal + NADPH + H(+) => (E)-4-hydroxynon-2-en-1-ol + NADP(+) [RHEA:58416] PMID:19013440
  a 4-hydroxynonenal + NADPH + H(+) => a 4-hydroxynonen-1-ol + NADP(+) [RHEA:58336] PMID:19563777
  prenol + NADP(+) = 3-methyl-2-butenal + NADPH + H(+) [RHEA:58420] PMID:19563777
  (E)-hex-2-enal + NADPH + H(+) => (E)-hex-2-en-1-ol + NADP(+) [RHEA:58424] PMID:19563777, PMID:36966166
  (E,E)-2,4-hexadienal + NADPH + H(+) => (E,E)-2,4-hexadien-1-ol + NADP(+) [RHEA:58428] PMID:19563777
  (E)-4-oxonon-2-enal + NADPH + H(+) => (E)-4-oxonon-2-en-1-ol + NADP(+) [RHEA:58432] PMID:19013440
  4-methylpentanal + NADPH + H(+) => 4-methylpentan-1-ol + NADP(+) [RHEA:58436] PMID:19013440
  butanal + NADPH + H(+) => butan-1-ol + NADP(+) [RHEA:64708] PMID:36966166
  pentanal + NADPH + H(+) => pentan-1-ol + NADP(+) [RHEA:88195] PMID:36966166
  hexanal + NADPH + H(+) => hexan-1-ol + NADP(+) [RHEA:58404] PMID:36966166
  heptanal + NADPH + H(+) => heptan-1-ol + NADP(+) [RHEA:58400] PMID:36966166
  octanal + NADPH + H(+) => octan-1-ol + NADP(+) [RHEA:58384] PMID:36966166
  nonanal + NADPH + H(+) => nonan-1-ol + NADP(+) [RHEA:58380] PMID:36966166
  decanal + NADPH + H(+) => decan-1-ol + NADP(+) [RHEA:58376] PMID:36966166
  undecanal + NADPH + H(+) => undecan-1-ol + NADP(+) [RHEA:58408] PMID:36966166
  dodecanal + NADPH + H(+) => dodecan-1-ol + NADP(+) [RHEA:59448] PMID:36966166
  (Z)-hept-4-enal + NADPH + H(+) => (Z)-hept-4-en-1-ol + NADP(+) [RHEA:88199] PMID:36966166
  (E)-non-2-enal + NADPH + H(+) => (E)-non-2-en-1-ol + NADP(+) [RHEA:58332] PMID:36966166
  benzaldehyde + NADPH + H(+) => benzyl alcohol + NADP(+) [RHEA:59944] PMID:36966166
  (E)-cinnamaldehyde + NADPH + H(+) => (E)-cinnamyl alcohol + NADP(+) [RHEA:10392] PMID:36966166
  3-phenylpropanal + NADPH + H(+) => 3-phenylpropanol + NADP(+) [RHEA:88203] PMID:36966166
  isovanillin + NADPH + H(+) => 3-hydroxy-4-methoxybenzyl alcohol + NADP(+) [RHEA:88207] PMID:36966166
  2-phenylacetaldehyde + NADPH + H(+) => 2-phenylethanol + NADP(+) [RHEA:63736] PMID:36966166
  vanillin + NADPH + H(+) => 4-hydroxy-3-methoxy-benzenemethanol + NADP(+) [RHEA:76611] PMID:36966166
  Regulation: Retinaldehyde reductase activity is inhibited by tolrestat.
  Location: Lysosome. Secreted
  Evidence for the pathway: experimental (PMID:12732097, PMID:18087047)
Member: Aldehyde dehydrogenase 1A1, gene ALDH1A1, UniProt P00352, EC 1.2.1.19, 1.2.1.28, 1.2.1.3, 1.2.1.36
  an aldehyde + NAD(+) + H2O => a carboxylate + NADH + 2 H(+) [RHEA:16185] PMID:12941160, PMID:15623782, PMID:17175089, PMID:19296407, PMID:22339434, PMID:23444097, PMID:36966166
  all-trans-retinal + NAD(+) + H2O => all-trans-retinoate + NADH + 2 H(+) [RHEA:42080] PMID:25413692
  9-cis-retinal + NAD(+) + H2O => 9-cis-retinoate + NADH + 2 H(+) [RHEA:42084]
  11-cis-retinal + NAD(+) + H2O => 11-cis-retinoate + NADH + 2 H(+) [RHEA:47132]
  13-cis-retinal + NAD(+) + H2O => 13-cis-retinoate + NADH + 2 H(+) [RHEA:67332]
  3-deoxyglucosone + NAD(+) + H2O => 2-dehydro-3-deoxy-D-gluconate + NADH + 2 H(+) [RHEA:67244] PMID:17175089
  (E)-4-hydroxynon-2-enal + NAD(+) + H2O => (E)-4-hydroxynon-2-enoate + NADH + 2 H(+) [RHEA:67248] PMID:12941160, PMID:15623782, PMID:19296407, PMID:22339434
  malonaldehyde + NAD(+) + H2O => 3-oxopropanoate + NADH + 2 H(+) [RHEA:67252] PMID:12941160, PMID:19296407, PMID:22339434
  hexanal + NAD(+) + H2O => hexanoate + NADH + 2 H(+) [RHEA:67276] PMID:12941160, PMID:36966166
  propanal + NAD(+) + H2O => propanoate + NADH + 2 H(+) [RHEA:67256] PMID:12941160, PMID:19296407, PMID:36966166
  acetaldehyde + NAD(+) + H2O => acetate + NADH + 2 H(+) [RHEA:25294] PMID:19296407
  benzaldehyde + NAD(+) + H2O => benzoate + NADH + 2 H(+) [RHEA:11840] PMID:17175089, PMID:19296407
  4-aminobutanal + NAD(+) + H2O => 4-aminobutanoate + NADH + 2 H(+) [RHEA:19105]
  D-glyceraldehyde + NAD(+) + H2O => (R)-glycerate + NADH + 2 H(+) [RHEA:30783] PMID:23444097
  acrolein + NAD(+) + H2O => acrylate + NADH + 2 H(+) [RHEA:69084] PMID:22339434
  butanal + NAD(+) + H2O => butanoate + NADH + 2 H(+) [RHEA:69088] PMID:36966166
  pentanal + NAD(+) + H2O => pentanoate + NADH + 2 H(+) [RHEA:69092] PMID:36966166
  heptanal + NAD(+) + H2O => heptanoate + NADH + 2 H(+) [RHEA:44108] PMID:36966166
  octanal + NAD(+) + H2O => octanoate + NADH + 2 H(+) [RHEA:44100] PMID:36966166
  nonanal + NAD(+) + H2O => nonanoate + NADH + 2 H(+) [RHEA:69759] PMID:36966166
  decanal + NAD(+) + H2O => decanoate + NADH + 2 H(+) [RHEA:44104] PMID:36966166
  undecanal + NAD(+) + H2O => undecanoate + NADH + 2 H(+) [RHEA:88099] PMID:36966166
  dodecanoate + NADH + 2 H(+) => dodecanal + NAD(+) + H2O [RHEA:44168] PMID:36966166
  tridecanal + NAD(+) + H2O => tridecanoate + NADH + 2 H(+) [RHEA:88103] PMID:36966166
  (Z)-hept-4-enal + NAD(+) + H2O => (Z)-hept-4-enoate + NADH + 2 H(+) [RHEA:88111] PMID:36966166
  (E)-non-2-enal + NAD(+) + H2O => (E)-non-2-enoate + NADH + 2 H(+) [RHEA:69767] PMID:36966166
  (E)-cinnamaldehyde + NAD(+) + H2O => (E)-cinnamate + NADH + 2 H(+) [RHEA:88115] PMID:36966166
  3-phenylpropanal + NAD(+) + H2O => 3-phenylpropanoate + NADH + 2 H(+) [RHEA:88119] PMID:36966166
  Regulation: Inhibited by citral, disulfiram, and cyanamide. Activated by diethylstilbestrol (PubMed:19296407). Inhibited by duocarmycin analogs (PubMed:26373694).
  Location: Cytoplasm, cytosol. Cell projection, axon. Secreted
  Function: Cytosolic dehydrogenase that catalyzes the NAD(+)-dependent irreversible oxidation of a wide range of aldehydes to their corresponding carboxylic acid (PubMed:25450233, PubMed:26373694, PubMed:22339434, PubMed:23444097, PubMed:36966166). Functions downstream of retinol dehydrogenases and catalyzes the oxidation of retinaldehyde into retinoic acid, the second step in the oxidation of retinol/vitamin A into retinoic acid (PubMed:25413692). This pathway is crucial to control the levels of retinol and retinoic acid, two important molecules which excess can be teratogenic and cytotoxic (PubMed:25413692). Also oxidizes aldehydes resulting from lipid peroxidation like (E)-4-hydroxynon-2-enal/HNE, malonaldehyde and hexanal that form protein adducts and are highly cytotoxic. By participating for instance to the clearance of (E)-4-hydroxynon-2-enal/HNE in the lens epithelium prevents the formation of HNE-protein adducts and lens opacification (PubMed:12941160, PubMed:15623782, PubMed:19296407). Also functions downstream of fructosamine-3-kinase in the fructosamine degradation pathway by catalyzing the oxidation of 3-deoxyglucosone, the carbohydrate product of fructosamine 3-phosphate decomposition, which is itself a potent glycating agent that may react with lysine and arginine side-chains of proteins (PubMed:17175089). Also has an aminobutyraldehyde dehydrogenase activity and is probably part of an alternative pathway for the biosynthesis of GABA/4-aminobutanoate in midbrain, thereby playing a role in GABAergic synaptic transmission (By similarity). Expressed in the nasal mucosa, displays enzymatic activity toward a variety of aldehyde odorant substrates in vitro and may contribute to odorant metabolism (PubMed:36966166).
  Evidence for the pathway: by similarity
Member: Retinal dehydrogenase 2, gene ALDH1A2, UniProt O94788, EC 1.2.1.36
  retinal + NAD(+) + H2O => retinoate + NADH + 2 H(+) [RHEA:16177] PMID:29240402, PMID:33565183
  all-trans-retinal + NAD(+) + H2O => all-trans-retinoate + NADH + 2 H(+) [RHEA:42080]
  all-trans-13,14-dihydroretinal + NAD(+) + H2O => all-trans-13,14-dihydroretinoate + NADH + 2 H(+) [RHEA:75119]
  Location: Cytoplasm
  Function: Catalyzes the NAD-dependent oxidation of aldehyde substrates, such as all-trans-retinal and all-trans-13,14-dihydroretinal, to their corresponding carboxylic acids, all-trans-retinoate and all-trans-13,14-dihydroretinoate, respectively (PubMed:29240402, PubMed:33565183). Retinoate signaling is critical for the transcriptional control of many genes, for instance it is crucial for initiation of meiosis in both male and female (Probable) (PubMed:33565183). Recognizes retinal as substrate, both in its free form and when bound to cellular retinol-binding protein (By similarity). Can metabolize octanal and decanal, but has only very low activity with benzaldehyde, acetaldehyde and propanal (By similarity). Displays complete lack of activity with citral (By similarity).
  Evidence for the pathway: experimental (PMID:29240402)
Member: Retinaldehyde dehydrogenase 3, gene ALDH1A3, UniProt P47895, EC 1.2.1.36
  all-trans-retinal + NAD(+) + H2O => all-trans-retinoate + NADH + 2 H(+) [RHEA:42080] PMID:27759097
  retinal + NAD(+) + H2O => retinoate + NADH + 2 H(+) [RHEA:16177] PMID:27759097
  all-trans-13,14-dihydroretinal + NAD(+) + H2O => all-trans-13,14-dihydroretinoate + NADH + 2 H(+) [RHEA:75119]
  Location: Cytoplasm
  Function: Catalyzes the NAD-dependent oxidation of aldehyde substrates, such as all-trans-retinal and all-trans-13,14-dihydroretinal, to their corresponding carboxylic acids, all-trans-retinoate and all-trans-13,14-dihydroretinoate, respectively (By similarity) (PubMed:27759097). High specificity for all-trans-retinal as substrate, can also accept acetaldehyde as substrate in vitro but with lower affinity (PubMed:27759097). Required for the biosynthesis of normal levels of retinoate in the embryonic ocular and nasal regions; a critical lipid in the embryonic development of the eye and the nasal region (By similarity).
  Evidence for the pathway: experimental (PMID:27759097)
Member: Beta,beta-carotene 15,15'-dioxygenase, gene BCO1, UniProt Q9HAY6, EC 1.13.11.63
  all-trans-beta-carotene + O2 => 2 all-trans-retinal [RHEA:32887] PMID:11401432, PMID:17951468, PMID:24668807
  Cofactors: Fe(2+)
  Location: Cytoplasm, cytosol
  Function: Symmetrically cleaves beta-carotene into two molecules of retinal using a dioxygenase mechanism.
  Evidence for the pathway: experimental (PMID:17951468)
Member: Cytochrome P450 1A1, gene CYP1A1, UniProt P04798, EC 1.14.14.1, 4.2.1.152
  an alcohol + oxidized [NADPH--hemoprotein reductase] + H2O + H(+) => an organic molecule + reduced [NADPH--hemoprotein reductase] + O2 [RHEA:17149] PMID:12865317, PMID:15041462, PMID:15805301, PMID:18577768
  estrone + reduced [NADPH--hemoprotein reductase] + O2 => 2-hydroxyestrone + oxidized [NADPH--hemoprotein reductase] + H2O + H(+) [RHEA:47208] PMID:12865317, PMID:15805301
  estrone + reduced [NADPH--hemoprotein reductase] + O2 => 4-hydroxyestrone + oxidized [NADPH--hemoprotein reductase] + H2O + H(+) [RHEA:47292] PMID:12865317, PMID:15805301
  estrone + reduced [NADPH--hemoprotein reductase] + O2 => 6alpha-hydroxyestrone + oxidized [NADPH--hemoprotein reductase] + H2O + H(+) [RHEA:47308] PMID:12865317, PMID:15805301
  estrone + reduced [NADPH--hemoprotein reductase] + O2 => 15alpha-hydroxyestrone + oxidized [NADPH--hemoprotein reductase] + H2O + H(+) [RHEA:47312] PMID:12865317, PMID:15805301
  estrone + reduced [NADPH--hemoprotein reductase] + O2 => 16alpha-hydroxyestrone + oxidized [NADPH--hemoprotein reductase] + H2O + H(+) [RHEA:47204] PMID:12865317, PMID:14559847
  17beta-estradiol + reduced [NADPH--hemoprotein reductase] + O2 => 2-hydroxy-17beta-estradiol + oxidized [NADPH--hemoprotein reductase] + H2O + H(+) [RHEA:47212] PMID:11555828, PMID:12865317, PMID:15805301
  17beta-estradiol + reduced [NADPH--hemoprotein reductase] + O2 => 4-hydroxy-17beta-estradiol + oxidized [NADPH--hemoprotein reductase] + H2O + H(+) [RHEA:47280] PMID:12865317
  17beta-estradiol + reduced [NADPH--hemoprotein reductase] + O2 => 6alpha-hydroxy-17beta-estradiol + oxidized [NADPH--hemoprotein reductase] + H2O + H(+) [RHEA:47284] PMID:12865317, PMID:15805301
  17beta-estradiol + reduced [NADPH--hemoprotein reductase] + O2 => 7alpha-hydroxy-17beta-estradiol + oxidized [NADPH--hemoprotein reductase] + H2O + H(+) [RHEA:47288] PMID:12865317
  17beta-estradiol + reduced [NADPH--hemoprotein reductase] + O2 => 15alpha-hydroxy-17beta-estradiol + oxidized [NADPH--hemoprotein reductase] + H2O + H(+) [RHEA:47276] PMID:12865317, PMID:15805301
  (5Z,8Z,11Z)-eicosatrienoate + reduced [NADPH--hemoprotein reductase] + O2 => 19-hydroxy-(5Z,8Z,11Z)-eicosatrienoate + oxidized [NADPH--hemoprotein reductase] + H2O + H(+) [RHEA:50076] PMID:18577768
  (5Z,8Z,11Z,14Z)-eicosatetraenoate + reduced [NADPH--hemoprotein reductase] + O2 => 16-hydroxy-(5Z,8Z,11Z,14Z)-eicosatetraenoate + oxidized [NADPH--hemoprotein reductase] + H2O + H(+) [RHEA:49972] PMID:15041462
  (5Z,8Z,11Z,14Z)-eicosatetraenoate + reduced [NADPH--hemoprotein reductase] + O2 => 17-hydroxy-(5Z,8Z,11Z,14Z)-eicosatetraenoate + oxidized [NADPH--hemoprotein reductase] + H2O + H(+) [RHEA:49968] PMID:15041462
  (5Z,8Z,11Z,14Z)-eicosatetraenoate + reduced [NADPH--hemoprotein reductase] + O2 => 18-hydroxy-(5Z,8Z,11Z,14Z)-eicosatetraenoate + oxidized [NADPH--hemoprotein reductase] + H2O + H(+) [RHEA:39811] PMID:15041462
  (5Z,8Z,11Z,14Z)-eicosatetraenoate + reduced [NADPH--hemoprotein reductase] + O2 => 19-hydroxy-(5Z,8Z,11Z,14Z)-eicosatetraenoate + oxidized [NADPH--hemoprotein reductase] + H2O + H(+) [RHEA:39759] PMID:15041462, PMID:18577768
  (5Z,8Z,11Z,14Z,17Z)-eicosapentaenoate + reduced [NADPH--hemoprotein reductase] + O2 => 19-hydroxy-(5Z,8Z,11Z,14Z,17Z)-eicosapentaenoate + oxidized [NADPH--hemoprotein reductase] + H2O + H(+) [RHEA:39787] PMID:15041462
  (5Z,8Z,11Z,14Z)-eicosatetraenoate + reduced [NADPH--hemoprotein reductase] + O2 => (8R,9S)-epoxy-(5Z,11Z,14Z)-eicosatrienoate + oxidized [NADPH--hemoprotein reductase] + H2O + H(+) [RHEA:49884] PMID:20972997
  (5Z,8Z,11Z,14Z)-eicosatetraenoate + reduced [NADPH--hemoprotein reductase] + O2 => (11R,12S)-epoxy-(5Z,8Z,14Z)-eicosatrienoate + oxidized [NADPH--hemoprotein reductase] + H2O + H(+) [RHEA:49880] PMID:20972997
  (5Z,8Z,11Z,14Z)-eicosatetraenoate + reduced [NADPH--hemoprotein reductase] + O2 => (14S,15R)-epoxy-(5Z,8Z,11Z)-eicosatrienoate + oxidized [NADPH--hemoprotein reductase] + H2O + H(+) [RHEA:49856] PMID:19965576
  (5Z,8Z,11Z,14Z)-eicosatetraenoate + reduced [NADPH--hemoprotein reductase] + O2 => (14R,15S)-epoxy-(5Z,8Z,11Z)-eicosatrienoate + oxidized [NADPH--hemoprotein reductase] + H2O + H(+) [RHEA:49860] PMID:19965576, PMID:20972997
  (5Z,8Z,11Z,14Z,17Z)-eicosapentaenoate + reduced [NADPH--hemoprotein reductase] + O2 => (17R,18S)-epoxy-(5Z,8Z,11Z,14Z)-eicosatetraenoate + oxidized [NADPH--hemoprotein reductase] + H2O + H(+) [RHEA:39779] PMID:15041462, PMID:19965576
  (4Z,7Z,10Z,13Z,16Z,19Z)-docosahexaenoate + reduced [NADPH--hemoprotein reductase] + O2 => (19S,20R)-epoxy-(4Z,7Z,10Z,13Z,16Z)-docosapentaenoate + oxidized [NADPH--hemoprotein reductase] + H2O + H(+) [RHEA:52124] PMID:19965576
  (4Z,7Z,10Z,13Z,16Z,19Z)-docosahexaenoate + reduced [NADPH--hemoprotein reductase] + O2 => (19R,20S)-epoxy-(4Z,7Z,10Z,13Z,16Z)-docosapentaenoate + oxidized [NADPH--hemoprotein reductase] + H2O + H(+) [RHEA:52120] PMID:19965576
  all-trans-retinol + reduced [NADPH--hemoprotein reductase] + O2 => all-trans-retinal + oxidized [NADPH--hemoprotein reductase] + 2 H2O + H(+) [RHEA:42092] PMID:10681376
  all-trans-retinal + reduced [NADPH--hemoprotein reductase] + O2 => all-trans-retinoate + oxidized [NADPH--hemoprotein reductase] + H2O + 2 H(+) [RHEA:42088] PMID:10681376
  (13S)-hydroperoxy-(9Z,11E)-octadecadienoate => 13-oxo-(9Z,11E)-octadecadienoate + H2O [RHEA:48716] PMID:21068195
  (12S)-hydroperoxy-(5Z,8Z,10E,14Z)-eicosatetraenoate => 12-oxo-(5Z,8Z,10E,14Z)-eicosatetraenoate + H2O [RHEA:37947] PMID:21068195
  (15S)-hydroperoxy-(5Z,8Z,11Z,13E)-eicosatetraenoate => 15-oxo-(5Z,8Z,11Z,13E)-eicosatetraenoate + H2O [RHEA:48636] PMID:21068195
  (5S)-hydroperoxy-(6E,8Z,11Z,14Z)-eicosatetraenoate => 5-oxo-(6E,8Z,11Z,14Z)-eicosatetraenoate + H2O [RHEA:48632] PMID:21068195
  Cofactors: heme
  Location: Endoplasmic reticulum membrane; Peripheral membrane protein. Mitochondrion inner membrane; Peripheral membrane protein. Microsome membrane; Peripheral membrane protein. Cytoplasm
  Function: A cytochrome P450 monooxygenase involved in the metabolism of various endogenous substrates, including fatty acids, steroid hormones and vitamins (PubMed:10681376, PubMed:11555828, PubMed:12865317, PubMed:14559847, PubMed:15041462, PubMed:15805301, PubMed:18577768, PubMed:19965576, PubMed:20972997). Mechanistically, uses molecular oxygen inserting one oxygen atom into a substrate, and reducing the second into a water molecule, with two electrons provided by NADPH via cytochrome P450 reductase (NADPH--hemoprotein reductase) (PubMed:10681376, PubMed:11555828, PubMed:12865317, PubMed:14559847, PubMed:15041462, PubMed:15805301, PubMed:18577768, PubMed:19965576, PubMed:20972997). Catalyzes the hydroxylation of carbon-hydrogen bonds. Exhibits high catalytic activity for the formation of hydroxyestrogens from estrone (E1) and 17beta-estradiol (E2), namely 2-hydroxy E1 and E2, as well as D-ring hydroxylated E1 and E2 at the C15-alpha and C16-alpha positions (PubMed:11555828, PubMed:12865317, PubMed:14559847, PubMed:15805301). Displays different regioselectivities for polyunsaturated fatty acids (PUFA) hydroxylation (PubMed:15041462, PubMed:18577768). Catalyzes the epoxidation of double bonds of certain PUFA (PubMed:15041462, PubMed:19965576, PubMed:20972997). Converts arachidonic acid toward epoxyeicosatrienoic acid (EET) regioisomers, 8,9-, 11,12-, and 14,15-EET, that function as lipid mediators in the vascular system (PubMed:20972997). Displays an absolute stereoselectivity in the epoxidation of eicosapentaenoic acid (EPA) producing the 17(R),18(S) enantiomer (PubMed:15041462). May play an important role in all-trans retinoic acid biosynthesis in extrahepatic tissues. Catalyzes two successive oxidative transformation of all-trans retinol to all-trans retinal and then to the active form all-trans retinoic acid (PubMed:10681376). May also participate in eicosanoids metabolism by converting hydroperoxide species into oxo metabolites (lipoxygenase-like reaction, NADPH-independent) (PubMed:21068195).
  Evidence for the pathway: experimental (PMID:10681376)
Member: Cytochrome P450 1A2, gene CYP1A2, UniProt P05177, EC 1.14.14.1, 4.2.1.152
  an organic molecule + reduced [NADPH--hemoprotein reductase] + O2 => an alcohol + oxidized [NADPH--hemoprotein reductase] + H2O + H(+) [RHEA:17149] PMID:11555828, PMID:12865317, PMID:9435160
  17beta-estradiol + reduced [NADPH--hemoprotein reductase] + O2 => 2-hydroxy-17beta-estradiol + oxidized [NADPH--hemoprotein reductase] + H2O + H(+) [RHEA:47212] PMID:11555828, PMID:12865317
  17beta-estradiol + reduced [NADPH--hemoprotein reductase] + O2 => 4-hydroxy-17beta-estradiol + oxidized [NADPH--hemoprotein reductase] + H2O + H(+) [RHEA:47280] PMID:11555828, PMID:12865317
  estrone + reduced [NADPH--hemoprotein reductase] + O2 => 2-hydroxyestrone + oxidized [NADPH--hemoprotein reductase] + H2O + H(+) [RHEA:47208] PMID:12865317
  estrone + reduced [NADPH--hemoprotein reductase] + O2 => 4-hydroxyestrone + oxidized [NADPH--hemoprotein reductase] + H2O + H(+) [RHEA:47292] PMID:12865317
  cholesterol + reduced [NADPH--hemoprotein reductase] + O2 => 25-hydroxycholesterol + oxidized [NADPH--hemoprotein reductase] + H2O + H(+) [RHEA:50256] PMID:21576599
  all-trans-retinol + reduced [NADPH--hemoprotein reductase] + O2 => all-trans-retinal + oxidized [NADPH--hemoprotein reductase] + 2 H2O + H(+) [RHEA:42092] PMID:10681376
  all-trans-retinal + reduced [NADPH--hemoprotein reductase] + O2 => all-trans-retinoate + oxidized [NADPH--hemoprotein reductase] + H2O + 2 H(+) [RHEA:42088] PMID:10681376
  (5Z,8Z,11Z,14Z)-eicosatetraenoate + reduced [NADPH--hemoprotein reductase] + O2 => (14R,15S)-epoxy-(5Z,8Z,11Z)-eicosatrienoate + oxidized [NADPH--hemoprotein reductase] + H2O + H(+) [RHEA:49860] PMID:19965576
  (5Z,8Z,11Z,14Z)-eicosatetraenoate + reduced [NADPH--hemoprotein reductase] + O2 => (14S,15R)-epoxy-(5Z,8Z,11Z)-eicosatrienoate + oxidized [NADPH--hemoprotein reductase] + H2O + H(+) [RHEA:49856] PMID:19965576
  (5Z,8Z,11Z,14Z,17Z)-eicosapentaenoate + reduced [NADPH--hemoprotein reductase] + O2 => (17R,18S)-epoxy-(5Z,8Z,11Z,14Z)-eicosatetraenoate + oxidized [NADPH--hemoprotein reductase] + H2O + H(+) [RHEA:39779] PMID:19965576
  (4Z,7Z,10Z,13Z,16Z,19Z)-docosahexaenoate + reduced [NADPH--hemoprotein reductase] + O2 => (19R,20S)-epoxy-(4Z,7Z,10Z,13Z,16Z)-docosapentaenoate + oxidized [NADPH--hemoprotein reductase] + H2O + H(+) [RHEA:52120] PMID:19965576
  (5S)-hydroperoxy-(6E,8Z,11Z,14Z)-eicosatetraenoate => 5-oxo-(6E,8Z,11Z,14Z)-eicosatetraenoate + H2O [RHEA:48632] PMID:21068195
  (12S)-hydroperoxy-(5Z,8Z,10E,14Z)-eicosatetraenoate => 12-oxo-(5Z,8Z,10E,14Z)-eicosatetraenoate + H2O [RHEA:37947] PMID:21068195
  (15S)-hydroperoxy-(5Z,8Z,11Z,13E)-eicosatetraenoate => 15-oxo-(5Z,8Z,11Z,13E)-eicosatetraenoate + H2O [RHEA:48636] PMID:21068195
  (13S)-hydroperoxy-(9Z,11E)-octadecadienoate => 13-oxo-(9Z,11E)-octadecadienoate + H2O [RHEA:48716] PMID:21068195
  (5Z,8Z,11Z,14Z)-eicosatetraenoate + reduced [NADPH--hemoprotein reductase] + O2 => 13-hydroxy-(5Z,8Z,11Z,14Z)-eicosatetraenoate + oxidized [NADPH--hemoprotein reductase] + H2O + H(+) [RHEA:52292] PMID:9435160
  (5Z,8Z,11Z,14Z)-eicosatetraenoate + reduced [NADPH--hemoprotein reductase] + O2 => 19-hydroxy-(5Z,8Z,11Z,14Z)-eicosatetraenoate + oxidized [NADPH--hemoprotein reductase] + H2O + H(+) [RHEA:39759] PMID:9435160
  (9Z,12Z)-octadecadienoate + reduced [NADPH--hemoprotein reductase] + O2 => 11-hydroxy-(9Z,12Z)-octadecadienoate + oxidized [NADPH--hemoprotein reductase] + H2O + H(+) [RHEA:52284] PMID:9435160
  Cofactors: heme
  Location: Endoplasmic reticulum membrane; Peripheral membrane protein. Microsome membrane; Peripheral membrane protein
  Function: A cytochrome P450 monooxygenase involved in the metabolism of various endogenous substrates, including fatty acids, steroid hormones and vitamins (PubMed:10681376, PubMed:11555828, PubMed:12865317, PubMed:19965576, PubMed:9435160). Mechanistically, uses molecular oxygen inserting one oxygen atom into a substrate, and reducing the second into a water molecule, with two electrons provided by NADPH via cytochrome P450 reductase (NADPH--hemoprotein reductase) (PubMed:10681376, PubMed:11555828, PubMed:12865317, PubMed:19965576, PubMed:9435160). Catalyzes the hydroxylation of carbon-hydrogen bonds (PubMed:11555828, PubMed:12865317). Exhibits high catalytic activity for the formation of hydroxyestrogens from estrone (E1) and 17beta-estradiol (E2), namely 2-hydroxy E1 and E2 (PubMed:11555828, PubMed:12865317). Metabolizes cholesterol toward 25-hydroxycholesterol, a physiological regulator of cellular cholesterol homeostasis (PubMed:21576599). May act as a major enzyme for all-trans retinoic acid biosynthesis in the liver. Catalyzes two successive oxidative transformation of all-trans retinol to all-trans retinal and then to the active form all-trans retinoic acid (PubMed:10681376). Primarily catalyzes stereoselective epoxidation of the last double bond of polyunsaturated fatty acids (PUFA), displaying a strong preference for the (R,S) stereoisomer (PubMed:19965576). Catalyzes bisallylic hydroxylation and omega-1 hydroxylation of PUFA (PubMed:9435160). May also participate in eicosanoids metabolism by converting hydroperoxide species into oxo metabolites (lipoxygenase-like reaction, NADPH-independent) (PubMed:21068195). Plays a role in the oxidative metabolism of xenobiotics. Catalyzes the N-hydroxylation of heterocyclic amines and the O-deethylation of phenacetin (PubMed:14725854). Metabolizes caffeine via N3-demethylation (Probable).
  Evidence for the pathway: experimental (PMID:10681376)
Member: Cytochrome P450 1B1, gene CYP1B1, UniProt Q16678, EC 1.14.14.1, 4.2.1.152
  an organic molecule + reduced [NADPH--hemoprotein reductase] + O2 => an alcohol + oxidized [NADPH--hemoprotein reductase] + H2O + H(+) [RHEA:17149] PMID:10426814, PMID:22888116
  17beta-estradiol + reduced [NADPH--hemoprotein reductase] + O2 => 2-hydroxy-17beta-estradiol + oxidized [NADPH--hemoprotein reductase] + H2O + H(+) [RHEA:47212] PMID:10426814, PMID:11555828, PMID:12865317, PMID:22888116, PMID:23821647
  17beta-estradiol + reduced [NADPH--hemoprotein reductase] + O2 => 4-hydroxy-17beta-estradiol + oxidized [NADPH--hemoprotein reductase] + H2O + H(+) [RHEA:47280] PMID:10426814, PMID:11555828, PMID:12865317, PMID:22888116, PMID:23821647
  estrone + reduced [NADPH--hemoprotein reductase] + O2 => 2-hydroxyestrone + oxidized [NADPH--hemoprotein reductase] + H2O + H(+) [RHEA:47208] PMID:12865317, PMID:22888116
  estrone + reduced [NADPH--hemoprotein reductase] + O2 => 4-hydroxyestrone + oxidized [NADPH--hemoprotein reductase] + H2O + H(+) [RHEA:47292] PMID:12865317, PMID:22888116
  testosterone + reduced [NADPH--hemoprotein reductase] + O2 => 6beta,17beta-dihydroxyandrost-4-en-3-one + oxidized [NADPH--hemoprotein reductase] + H2O + H(+) [RHEA:46296] PMID:10426814
  progesterone + reduced [NADPH--hemoprotein reductase] + O2 => 6beta-hydroxyprogesterone + oxidized [NADPH--hemoprotein reductase] + H2O + H(+) [RHEA:47252] PMID:10426814
  progesterone + reduced [NADPH--hemoprotein reductase] + O2 => 16alpha-hydroxyprogesterone + oxidized [NADPH--hemoprotein reductase] + H2O + H(+) [RHEA:47260] PMID:10426814
  all-trans-retinol + reduced [NADPH--hemoprotein reductase] + O2 => all-trans-retinal + oxidized [NADPH--hemoprotein reductase] + 2 H2O + H(+) [RHEA:42092] PMID:10681376
  all-trans-retinal + reduced [NADPH--hemoprotein reductase] + O2 => all-trans-retinoate + oxidized [NADPH--hemoprotein reductase] + H2O + 2 H(+) [RHEA:42088] PMID:10681376
  (5Z,8Z,11Z,14Z)-eicosatetraenoate + reduced [NADPH--hemoprotein reductase] + O2 => (8R,9S)-epoxy-(5Z,11Z,14Z)-eicosatrienoate + oxidized [NADPH--hemoprotein reductase] + H2O + H(+) [RHEA:49884] PMID:20972997
  (5Z,8Z,11Z,14Z)-eicosatetraenoate + reduced [NADPH--hemoprotein reductase] + O2 => (11R,12S)-epoxy-(5Z,8Z,14Z)-eicosatrienoate + oxidized [NADPH--hemoprotein reductase] + H2O + H(+) [RHEA:49880] PMID:20972997
  (5Z,8Z,11Z,14Z)-eicosatetraenoate + reduced [NADPH--hemoprotein reductase] + O2 => (11S,12R)-epoxy-(5Z,8Z,14Z)-eicosatrienoate + oxidized [NADPH--hemoprotein reductase] + H2O + H(+) [RHEA:49876] PMID:20972997
  (5Z,8Z,11Z,14Z)-eicosatetraenoate + reduced [NADPH--hemoprotein reductase] + O2 => (14R,15S)-epoxy-(5Z,8Z,11Z)-eicosatrienoate + oxidized [NADPH--hemoprotein reductase] + H2O + H(+) [RHEA:49860] PMID:20972997
  (5S)-hydroperoxy-(6E,8Z,11Z,14Z)-eicosatetraenoate => 5-oxo-(6E,8Z,11Z,14Z)-eicosatetraenoate + H2O [RHEA:48632] PMID:21068195
  (12S)-hydroperoxy-(5Z,8Z,10E,14Z)-eicosatetraenoate => 12-oxo-(5Z,8Z,10E,14Z)-eicosatetraenoate + H2O [RHEA:37947] PMID:21068195
  (13S)-hydroperoxy-(9Z,11E)-octadecadienoate => 13-oxo-(9Z,11E)-octadecadienoate + H2O [RHEA:48716] PMID:21068195
  (15S)-hydroperoxy-(5Z,8Z,11Z,13E)-eicosatetraenoate => 15-oxo-(5Z,8Z,11Z,13E)-eicosatetraenoate + H2O [RHEA:48636] PMID:21068195
  Cofactors: heme
  Regulation: Enzyme activity is increased by liposomes containing anionic phospholipids, phosphatidic acid and cardiolipin. Inhibited by naringenin with an IC(50) of 5 uM (PubMed:22888116, PubMed:22935222). Enzyme activity is increased by cytochrome b5.
  Location: Endoplasmic reticulum membrane; Peripheral membrane protein. Microsome membrane; Peripheral membrane protein. Mitochondrion
  Evidence for the pathway: experimental (PMID:10681376, PMID:15258110)
Member: Cytochrome P450 2C18, gene CYP2C18, UniProt P33260, EC 1.14.14.1
  an organic molecule + reduced [NADPH--hemoprotein reductase] + O2 => an alcohol + oxidized [NADPH--hemoprotein reductase] + H2O + H(+) [RHEA:17149] PMID:11093772
  all-trans-retinoate + reduced [NADPH--hemoprotein reductase] + O2 => all-trans-4-hydroxyretinoate + oxidized [NADPH--hemoprotein reductase] + H2O + H(+) [RHEA:51984] PMID:11093772
  Cofactors: heme
  Location: Endoplasmic reticulum membrane; Peripheral membrane protein. Microsome membrane; Peripheral membrane protein
  Evidence for the pathway: experimental (PMID:11093772)
Member: Cytochrome P450 2C8, gene CYP2C8, UniProt P10632, EC 1.14.14.1
  an organic molecule + reduced [NADPH--hemoprotein reductase] + O2 => an alcohol + oxidized [NADPH--hemoprotein reductase] + H2O + H(+) [RHEA:17149] PMID:11093772, PMID:14559847
  (5Z,8Z,11Z,14Z)-eicosatetraenoate + reduced [NADPH--hemoprotein reductase] + O2 => (11R,12S)-epoxy-(5Z,8Z,14Z)-eicosatrienoate + oxidized [NADPH--hemoprotein reductase] + H2O + H(+) [RHEA:49880] PMID:7574697, PMID:15766564
  (5Z,8Z,11Z,14Z)-eicosatetraenoate + reduced [NADPH--hemoprotein reductase] + O2 => (11S,12R)-epoxy-(5Z,8Z,14Z)-eicosatrienoate + oxidized [NADPH--hemoprotein reductase] + H2O + H(+) [RHEA:49876] PMID:7574697, PMID:15766564
  (5Z,8Z,11Z,14Z)-eicosatetraenoate + reduced [NADPH--hemoprotein reductase] + O2 => (14R,15S)-epoxy-(5Z,8Z,11Z)-eicosatrienoate + oxidized [NADPH--hemoprotein reductase] + H2O + H(+) [RHEA:49860] PMID:19965576, PMID:7574697
  (5Z,8Z,11Z,14Z)-eicosatetraenoate + reduced [NADPH--hemoprotein reductase] + O2 => (14S,15R)-epoxy-(5Z,8Z,11Z)-eicosatrienoate + oxidized [NADPH--hemoprotein reductase] + H2O + H(+) [RHEA:49856] PMID:19965576, PMID:7574697
  (5Z,8Z,11Z,14Z,17Z)-eicosapentaenoate + reduced [NADPH--hemoprotein reductase] + O2 => 11,12-epoxy-(5Z,8Z,14Z,17Z)-eicosatetraenoate + oxidized [NADPH--hemoprotein reductase] + H2O + H(+) [RHEA:52172] PMID:15766564
  (5Z,8Z,11Z,14Z,17Z)-eicosapentaenoate + reduced [NADPH--hemoprotein reductase] + O2 => 14,15-epoxy-(5Z,8Z,11Z,17Z)-eicosatetraenoate + oxidized [NADPH--hemoprotein reductase] + H2O + H(+) [RHEA:52176] PMID:15766564
  (5Z,8Z,11Z,14Z,17Z)-eicosapentaenoate + reduced [NADPH--hemoprotein reductase] + O2 => (17R,18S)-epoxy-(5Z,8Z,11Z,14Z)-eicosatetraenoate + oxidized [NADPH--hemoprotein reductase] + H2O + H(+) [RHEA:39779] PMID:19965576
  (5Z,8Z,11Z,14Z,17Z)-eicosapentaenoate + reduced [NADPH--hemoprotein reductase] + O2 => (17S,18R)-epoxy-(5Z,8Z,11Z,14Z)-eicosatetraenoate + oxidized [NADPH--hemoprotein reductase] + H2O + H(+) [RHEA:39783] PMID:19965576
  (4Z,7Z,10Z,13Z,16Z,19Z)-docosahexaenoate + reduced [NADPH--hemoprotein reductase] + O2 => (19R,20S)-epoxy-(4Z,7Z,10Z,13Z,16Z)-docosapentaenoate + oxidized [NADPH--hemoprotein reductase] + H2O + H(+) [RHEA:52120] PMID:19965576
  (4Z,7Z,10Z,13Z,16Z,19Z)-docosahexaenoate + reduced [NADPH--hemoprotein reductase] + O2 => (19S,20R)-epoxy-(4Z,7Z,10Z,13Z,16Z)-docosapentaenoate + oxidized [NADPH--hemoprotein reductase] + H2O + H(+) [RHEA:52124] PMID:19965576
  all-trans-retinoate + reduced [NADPH--hemoprotein reductase] + O2 => all-trans-4-hydroxyretinoate + oxidized [NADPH--hemoprotein reductase] + H2O + H(+) [RHEA:51984] PMID:11093772
  17beta-estradiol + reduced [NADPH--hemoprotein reductase] + O2 => 16alpha,17beta-estriol + oxidized [NADPH--hemoprotein reductase] + H2O + H(+) [RHEA:47332] PMID:14559847
  estrone + reduced [NADPH--hemoprotein reductase] + O2 => 16alpha-hydroxyestrone + oxidized [NADPH--hemoprotein reductase] + H2O + H(+) [RHEA:47204] PMID:14559847
  Cofactors: heme
  Location: Endoplasmic reticulum membrane; Peripheral membrane protein. Microsome membrane; Peripheral membrane protein
  Function: A cytochrome P450 monooxygenase involved in the metabolism of various endogenous substrates, including fatty acids, steroid hormones and vitamins (PubMed:11093772, PubMed:14559847, PubMed:15766564, PubMed:19965576, PubMed:7574697). Mechanistically, uses molecular oxygen inserting one oxygen atom into a substrate, and reducing the second into a water molecule, with two electrons provided by NADPH via cytochrome P450 reductase (NADPH--hemoprotein reductase) (PubMed:11093772, PubMed:14559847, PubMed:15766564, PubMed:19965576, PubMed:7574697). Primarily catalyzes the epoxidation of double bonds of polyunsaturated fatty acids (PUFA) with a preference for the last double bond (PubMed:15766564, PubMed:19965576, PubMed:7574697). Catalyzes the hydroxylation of carbon-hydrogen bonds. Metabolizes all trans-retinoic acid toward its 4-hydroxylated form (PubMed:11093772). Displays 16-alpha hydroxylase activity toward estrogen steroid hormones, 17beta-estradiol (E2) and estrone (E1) (PubMed:14559847). Plays a role in the oxidative metabolism of xenobiotics. It is the principal enzyme responsible for the metabolism of the anti-cancer drug paclitaxel (taxol) (PubMed:26427316).
  Evidence for the pathway: experimental (PMID:11093772)

Pathway: retinol metabolism (cofactor metabolism) in Homo sapiens (Human). (part 1 of 2)
